Organism: Homo sapiens
Source: CORUM
Cell line: SCLC cell lines
Purification: far western blotting; western blot
Reference: PMID 36918717

Subunits (3):
- BAX (BCL2 associated X, apoptosis regulator): Apoptosis regulator BAX
- BCL2 (BCL2 apoptosis regulator): Apoptosis regulator Bcl-2
- MCL1 (MCL1 apoptosis regulator, BCL2 family member): Induced myeloid leukemia cell differentiation protein Mcl-1

Complex: BAX-BCL2-MCL1 complex
The in-depth biological characteristics of BCL2/MCL1/BAX interaction remains to be determined, however, a possible cause of this BAX-dependent efficacy might lie in the pro-apoptotic features of BAX itself. Dual inhibition with venetoclax and S63845 induces cell death by permitting BAX to form hetero-complexes with BAK which is a crucial step for apoptosis. Combined BCL2 and MCL1 targeting is an effective approach to overcome venetoclax resistance in high BCL2-expressing SCLC cells with intact BAX (PMID: 36918717).
Functions: myeloid cell differentiation; regulation of apoptotic process
Drugs: The BCL-2-specific inhibitor, ABT-199 (venetoclax) has exhibited remarkable clinical activity in nearly all cases of chronic lymphocytic leukemia. In contrast, responses are usually much less in diffuse large B-cell lymphoma (DLBCL), despite high level expression of BCL-2 in over 40% of cases, indicating that co-expression of related anti-apoptotic BCL-2 family proteins may limit the activity of ABT-199 (PMID: 31601689). Venetoclax spares platelets but retains the ability to promote apoptosis in malignant cells dependent on BCL2. It competes with pro-apoptotic BH3 motifs for BCL2 binding, releasing pro-apoptotic proteins and allowing apoptosis in cells primed for death. It is among the first approved small molecule cancer therapeutics that directly blocks a protein-protein interaction (PMID: 31160589).
